L-methionine biosynthesis via de novo pathway in Aliivibrio fischeri (Vibrio fischeri)

Class: Amino-acid biosynthesis

Sub-pathway: L-methionine from L-homocysteine (MetH route)
Step 1 of 1: Methionine synthase, gene metH, UniProt Q9AJQ8, EC 2.1.1.13
  (6S)-5-methyl-5,6,7,8-tetrahydrofolate + L-homocysteine = (6S)-5,6,7,8-tetrahydrofolate + L-methionine [RHEA:11172]
  Cofactors: methylcob(III)alamin, Zn(2+)
  Function: Catalyzes the transfer of a methyl group from methyl-cobalamin to homocysteine, yielding enzyme-bound cob(I)alamin and methionine. Subsequently, remethylates the cofactor using methyltetrahydrofolate (By similarity).
